Data on one enzyme class from the literature (BRENDA) (part 3 of 3)
Natural substrates and products in Marchantia polymorpha: 2 reduced ferredoxin [iron-sulfur] cluster + plastoquinone + 6 H+[side 1] -> 2 oxidized ferredoxin [iron-sulfur] cluster + plastoquinol + 7 H+[side 2] [Peltier 2016]
Cofactors in Marchantia polymorpha: Ferredoxin (both chloroplast and cyanobacterial NDH-1s oxidize reduced ferredoxin. Subunit NdhS is involved in ferredoxin (Fd) binding. NdhT and NdhU are J and J-like proteins, respectively, that have a transmembrane domain and likely form a heterodimer required for stabilizing NdhS. NdhV is a subunit loosely bound to subcomplex ED, forming the most fragile part of the complex. Subcomplex ED interacts with subcomplex A to form the Fd-binding site, which includes the Fd-oxidizing site) [Peltier 2016]; plastoquinone [Peltier 2016]
Function in Marchantia polymorpha: evolution (coevolution of NDH-1 and NDH-2 in the green lineage. Evolution of NDH-1-related protein complexes, overview) [Peltier 2016]; metabolism (the biogenesis of PSII and NDH-1 plastidial complexes shows some similarity. Biochemical composition and activity of NDH-1 in relation to the physiology and regulation of photosynthesis, particularly focusing on their roles in cyclic electron flow around PSI, chlororespiration, and acclimation to changing environments, comparison to NDH-2. Metabolic and physiological functions of NDH-1, regulation of NDH-1, overview. Involvement of NDH-1 in a supercomplex with photosystem I) [Peltier 2016]; physiological function (metabolic and physiological functions of NDH-1, overview) [Peltier 2016]
Localisation in Marchantia polymorpha: chloroplast [Peltier 2016]
Subunits in Marchantia polymorpha: the subunit composition of the plant NDH-1 complex, overview. Chloroplast NDH-1 is structurally subdivided into five subcomplexes: A, B, M (membrane), L (lumen), and ED (electron donor). The 11 plastid-encoded subunits (NdhA-K) are conserved in all NDH-related protein complexes and form an L-shaped skeleton. Chloroplast NDH-1 is a large protein complex consisting of these 11 subunits and more than 19 nucleus-encoded subunits. Subcomplex A corresponds to the Q module of respiratory NADH dehydrogenases and includes four plastid-encoded subunits (NdhH-K). All the cofactors required for electron transport, from the soluble electron donor to the complex to plastoquinone (PQ), are probably harbored by these subunits. Chloroplast NDH-1 includes four additional nuclear-encoded subunits (NdhL-O). Subcomplex M consists of seven plastid-encoded subunits (NdhA-G) and forms the membrane arm that functions in proton translocation across the membrane (the P module in respiratory NADH dehydrogenase). Subcomplex B is composed of five subunits (PnsB1-5) and is specific to chloroplast NDH-1. PnsB4 and PnsB5 have transmembrane domains, whereas PnsB1, PnsB2, and PnsB3 are localized to the stroma side, probably anchored on PnsB4 and PnsB5. Although the molecular function of subcomplex B remains unelucidated, defects in its subunits result in the destabilization of the total complex. Subcomplex L contains at least five subunits (PnsL1-5) and is also specificto chloroplast NDH-1. Phylogenetically, the occurrence of subcomplex L is linked to the formation of a supercomplex between NDH-1 and PSI. Three of the subcomplex L subunits (PnsL1-3) show sequence similarities to lumenal subunits of PSII: PnsL1 is PsbP-like protein 2 (PPL2), and PnsL2 and PnsL3 are forms of PsbQ-like protein (PQL). In PSII, PsbP and PsbQ stabilize the PSII supercomplex by interacting with CP26 and CP47, supporting the idea that subcomplex L stabilizes the NDH-1-PSI supercomplex at the lumen side. Three subunits of subcomplex ED - NdhS, NdhT, and NdhU - have been identified by proteomic analysis of the NDH-1-PSI supercomplex. NdhS is involved in ferredoxin (Fd) binding. NdhT and NdhU are J and J-like proteins, respectively, that have a transmembrane domain and likely form a heterodimer required for stabilizing NdhS. NdhV is a subunit loosely bound to subcomplex ED, forming the most fragile part of the complex. Subcomplex ED interacts with subcomplex A to form the Fd-binding site, which includes the Fd-oxidizing site [Peltier 2016]
Natural substrates and products in Nicotiana tabacum / Physcomitrium patens: 2 reduced ferredoxin [iron-sulfur] cluster + plastoquinone + 6 H+[side 1] -> 2 oxidized ferredoxin [iron-sulfur] cluster + plastoquinol + 7 H+[side 2] [Peltier 2016]
Cofactors in Nicotiana tabacum / Physcomitrium patens: Ferredoxin (both chloroplast and cyanobacterial NDH-1s oxidize reduced ferredoxin. Subunit NdhS is involved in ferredoxin (Fd) binding. NdhT and NdhU are J and J-like proteins, respectively, that have a transmembrane domain and likely form a heterodimer required for stabilizing NdhS. NdhV is a subunit loosely bound to subcomplex ED, forming the most fragile part of the complex. Subcomplex ED interacts with subcomplex A to form the Fd-binding site, which includes the Fd-oxidizing site) [Peltier 2016]; plastoquinone [Peltier 2016]
Function in Nicotiana tabacum / Physcomitrium patens: evolution (coevolution of NDH-1 and NDH-2 in the green lineage. Evolution of NDH-1-related protein complexes, overview) [Peltier 2016]; metabolism (the biogenesis of PSII and NDH-1 plastidial complexes shows some similarity. Biochemical composition and activity of NDH-1 in relation to the physiology and regulation of photosynthesis, particularly focusing on their roles in cyclic electron flow around PSI, chlororespiration, and acclimation to changing environments, comparison to NDH-2. Metabolic and physiological functions of NDH-1, regulation of NDH-1, overview. Involvement of NDH-1 in a supercomplex with photosystem I) [Peltier 2016]; physiological function (metabolic and physiological functions of NDH-1, overview) [Peltier 2016]
Localisation in Nicotiana tabacum / Physcomitrium patens: chloroplast [Peltier 2016]
Subunits in Nicotiana tabacum / Physcomitrium patens: the subunit composition of the plant NDH-1 complex, overview. Chloroplast NDH-1 is structurally subdivided into five subcomplexes: A, B, M (membrane), L (lumen), and ED (electron donor). The 11 plastid-encoded subunits (NdhA-K) are conserved in all NDH-related protein complexes and form an L-shaped skeleton. Chloroplast NDH-1 is a large protein complex consisting of these 11 subunits and more than 19 nucleus-encoded subunits. Subcomplex A corresponds to the Q module of respiratory NADH dehydrogenases and includes four plastid-encoded subunits (NdhH-K). All the cofactors required for electron transport, from the soluble electron donor to the complex to plastoquinone (PQ), are probably harbored by these subunits. Chloroplast NDH-1 includes four additional nuclear-encoded subunits (NdhL-O). Subcomplex M consists of seven plastid-encoded subunits (NdhA-G) and forms the membrane arm that functions in proton translocation across the membrane (the P module in respiratory NADH dehydrogenase). Subcomplex B is composed of five subunits (PnsB1-5) and is specific to chloroplast NDH-1. PnsB4 and PnsB5 have transmembrane domains, whereas PnsB1, PnsB2, and PnsB3 are localized to the stroma side, probably anchored on PnsB4 and PnsB5. Although the molecular function of subcomplex B remains unelucidated, defects in its subunits result in the destabilization of the total complex. Subcomplex L contains at least five subunits (PnsL1-5) and is also specific to chloroplast NDH-1. Phylogenetically, the occurrence of subcomplex L is linked to the formation of a supercomplex between NDH-1 and PSI. Three of the subcomplex L subunits (PnsL1-3) show sequence similarities to lumenal subunits of PSII: PnsL1 is PsbP-like protein 2 (PPL2), and PnsL2 and PnsL3 are forms of PsbQ-like protein (PQL). In PSII, PsbP and PsbQ stabilize the PSII supercomplex by interacting with CP26 and CP47, supporting the idea that subcomplex L stabilizes the NDH-1-PSI supercomplex at the lumen side. Three subunits of subcomplex ED - NdhS, NdhT, and NdhU - have been identified by proteomic analysis of the NDH-1-PSI supercomplex. NdhS is involved in ferredoxin (Fd) binding. NdhT and NdhU are J and J-like proteins, respectively, that have a transmembrane domain and likely form a heterodimer required for stabilizing NdhS. NdhV is a subunit loosely bound to subcomplex ED, forming the most fragile part of the complex. Subcomplex ED interacts with subcomplex A to form the Fd-binding site, which includes the Fd-oxidizing site [Peltier 2016]
Natural substrates and products in Thermosynechococcus vestitus NIES-2133: 2 reduced ferredoxin [iron-sulfur] cluster + plastoquinone + 6 H+[side 1] -> 2 oxidized ferredoxin [iron-sulfur] cluster + plastoquinol + 7 H+[side 2] [Zhang 2020]

Enzyme: EC 7.1.1.10: ferredoxin---quinone oxidoreductase (H+-translocating).
Protein in Marchantia polymorpha: studied in [Peltier 2016]
Names used in Marchantia polymorpha: NDH-1 [Peltier 2016]; type I NADH dehydrogenase [Peltier 2016]
Protein in Nicotiana tabacum / Physcomitrium patens: studied in [Peltier 2016]
Names used in Nicotiana tabacum / Physcomitrium patens: NDH-1 [Peltier 2016]; type I NADH dehydrogenase [Peltier 2016]
Protein in Thermosynechococcus vestitus NIES-2133: ndhL (Q8DKZ3) [Zhang 2020]
Protein in no activity in Chlamydomonas reinhardtii: studied in [Peltier 2016]

References:
[Peltier 2016] Peltier, G.; Aro, E.; Shikanai, T. NDH-1 and NDH-2 plastoquinone reductases in oxygenic photosynthesis (2016), Annu. Plant Biol., 67, 55-80 .
[Zhang 2020] Zhang, C.; Shuai, J.; Ran, Z.; Zhao, J.; Wu, Z.; Liao, R.; Wu, J.; Ma, W.; Lei, M. Structural insights into NDH-1 mediated cyclic electron transfer (2020), Nat. Commun., 11, 888 .